Ubiquinone and other terpenoid-quinone biosynthesis in an organism that the file does not name
Subsystem of OptFlux repository model iMF721, a genome-scale metabolic model of an organism that the file does not name. It holds 14 reactions and 12 genes.
The model file names no subsystems; reactions are grouped by the subsystem or pathway that their identifiers have in BiGG, VMH, KEGG or MetaCyc, so a group may be only a fragment of its pathway.

1. chorismate pyruvate-lyase (4-hydroxybenzoate-forming) (rxn00966), EC 4.1.3.40
   Pyruvate + 4-Hydroxybenzoate ⇌ Chorismate  (cytosol)
   Genes: PSHAa2311

2. Chorismate hydroxymutase (rxn01258), EC 5.4.4.2
   Chorismate ⇌ Isochorismate  (cytosol)
   Genes: AUTOCOMPLETION

3. L-Tyrosine:2-oxoglutarate aminotransferase (rxn00527), EC 2.6.1.1, 2.6.1.9
   2-Oxoglutarate + L-Tyrosine ⇌ L-Glutamate + p-hydroxyphenylpyruvate  (cytosol)
   Genes: PSHAb0492

4. rxn03397, EC 2.1.1.-
   S-Adenosyl-L-methionine + 2-Octaprenyl-6-methoxy-1,4-benzoquinone → S-Adenosyl-homocysteine + H+ + 2-Octaprenyl-3-methyl-6-methoxy-1,4-benzoquinone  (cytosol)
   Genes: PSHAa2926

5. 2-octaprenyl-6-hydroxyphenol methylase (rxn03395), EC 2.1.1.64
   S-Adenosyl-L-methionine + 2-Octaprenyl-6-hydroxyphenol ⇌ S-Adenosyl-homocysteine + H+ + 2-Octaprenyl-6-methoxyphenol  (cytosol)
   Genes: PSHAa1420

6. 3-demethylubiquinone-9 3-o-methyltransferase (rxn11946), EC 2.1.1.64
   S-Adenosyl-L-methionine + 2-Octaprenyl-3-methyl-5-hydroxy-6-methoxy-1,4-benzoquinone ⇌ S-Adenosyl-homocysteine + Ubiquinone-8  (cytosol)
   Genes: PSHAa1420

7. 2-Octaprenyl-3-methyl-6-methoxy-1,4-benzoquinone ,NADPH2:oxygen (rxn04139), EC 1.14.13.-
   NADPH + O2 + 2-Octaprenyl-3-methyl-6-methoxy-1,4-benzoquinone → H2O + NADP + 2-Octaprenyl-3-methyl-5-hydroxy-6-methoxy-1,4-benzoquinone  (cytosol)
   Genes: (PSHAa1047) or (PSHAa0564)

8. Hydroxybenzoate octaprenyltransferase (rxn03893), EC 2.5.1.-
   4-Hydroxybenzoate + Farnesylfarnesylgeraniol ⇌ PPi + 3-Octaprenyl-4-hydroxybenzoate  (cytosol)
   Genes: PSHAa2310

9. Octaprenyl-hydroxybenzoate decarboxylase (rxn03393), EC 4.1.1.-
   H+ + 3-Octaprenyl-4-hydroxybenzoate → CO2 + 2-Octaprenylphenol  (cytosol)
   Genes: (PSHAa2298) or (PSHAa0105)

10. rxn03394, EC 1.14.13.-
   NADPH + O2 + H+ + 2-Octaprenylphenol → H2O + NADP + 2-Octaprenyl-6-hydroxyphenol  (cytosol)
   Genes: PSHAa2928

11. O-succinylbenzoate-CoA synthase (rxn02832), EC 4.2.1.-
   SHCHC → H2O + Succinylbenzoate  (cytosol)
   Genes: AUTOCOMPLETION

12. O-Succinylbenzoate:CoA ligase (AMP-forming) (rxn02831), EC 6.2.1.26
   ATP + CoA + H+ + Succinylbenzoate → PPi + AMP + Succinylbenzoyl-CoA  (cytosol)
   Genes: AUTOCOMPLETION

13. 1-4-Dihydroxy-2-naphthoate + Phytyl diphosphate => CO2 + PPi + H+ + Demethylphylloquinone (rxn04673), EC 2.5.1.-
   1-4-Dihydroxy-2-naphthoate + Phytyl diphosphate ⇌ CO2 + PPi + H+ + Demethylphylloquinone  (cytosol)
   Genes: GapFill

14. rxn04674, EC 2.1.1.-
   S-Adenosyl-L-methionine + Demethylphylloquinone → S-Adenosyl-homocysteine + H+ + Vitamin K1  (cytosol)
   Genes: PSHAa2926

Genes: PSHAa2311, PSHAa1047, PSHAa0564, PSHAa2926, PSHAa2298, PSHAa0105, PSHAb0492, PSHAa1420, PSHAa2928, PSHAa2310, AUTOCOMPLETION, GapFill